Organism: Homo sapiens
Category: Drug Action

Compounds and other labels in the diagram
Uracil mustard

Pathway: Uracil mustard Drug Metabolism Action Pathway (SMP0143230, PW144898)